CABLES1 (Homo sapiens): relations recorded in Comparative Toxicogenomics Database
Pathway Commons computed the links between genes from records about chemicals. Many just mean that two genes share a chemical or a treatment in the cited papers.

CABLES1 has its expression controlled by INS [PMID 28628672]; TGFB1 [PMID 30165855].
CABLES1 is affected by 1,1,1-Trichloro-2-(o-chlorophenyl)-2-(p-chlorophenyl)ethane [PMID 19371625]; 17beta-estradiol [PMID 23019147, 30165855, 36828454]; 3-isobutyl-1-methyl-7H-xanthine [PMID 28628672]; 5-aza-2'-deoxycytidine [PMID 17982127, 23300844]; 8-Br-cAMP [PMID 22079614]; Aflatoxin B2 alpha [PMID 30157460]; CGP 52608 [PMID 28238834]; Copper [PMID 20971185]; FR900359 [PMID 37730182]; N-nitrosodiethylamine [PMID 21527772]; all-trans-retinoic acid [PMID 23724009, 33167477]; aristolochic acid A [PMID 33212167]; belinostat [PMID 27188386]; benzo[a]pyrene [PMID 21839799, 27901495, 30157460, 30453624, 32234424]; benzo[a]pyrene diol epoxide I [PMID 19150397]; bisphenol A [PMID 19371625, 28628672, 29275510, 30816183, 31601247, 34947998 and 1 more]; caffeine [PMID 35688186]; cisplatin [PMID 23300844, 27392435]; cobalt dichloride [PMID 19320972]; copper(II) sulfate [PMID 19549813]; coumarin [PMID 35688186]; dexamethasone [PMID 28628672]; diethylstilbestrol [PMID 19371625]; ethyl methanesulfonate [PMID 23649840]; genistein [PMID 19371625, 23019147].
CABLES1 is affected by hydrogen peroxide [PMID 20044591]; indometacin [PMID 28628672]; leflunomide [PMID 28988120]; melphalan [PMID 22363485]; menadione [PMID 20044591]; methyl methanesulfonate [PMID 23649840]; methylmercury chloride [PMID 28001369]; microcystin-LR [PMID 29518473]; nickel atom [PMID 24768652, 25583101]; nickel sulfate [PMID 22714537]; perfluorooctanoic acid [PMID 36326898]; phenobarbital [PMID 19159669]; quercetin [PMID 21632981, 35688186]; silicon dioxide [PMID 25895662]; sunitinib [PMID 31533062]; temozolomide [PMID 31758290]; zearalenone [PMID 19371625, 36828454].
CABLES1 is in a complex with RORA.